EC 1.1.3.37: D-arabinono-1,4-lactone oxidase (BRENDA)
Reaction: D-arabinono-1,4-lactone + O2 = dehydro-D-arabinono-1,4-lactone + H2O2
Class: Oxidoreductases > Acting on the CH-OH group of donors > With oxygen as acceptor
Synonyms: ALO, Ara2p, arabino-1,4-lactone oxidase, arabinonolactone oxidase, D-arabinono-1,4-lactone oxidase, L-galactono-gamma-lactone oxidase, NAD+ - specific D-arabinose dehydrogenase, Oxidase, D-arabinono-gamma-lactone
KEGG pathways: Ascorbate and aldarate metabolism
MetaCyc pathways: dehydro-D-arabinono-1,4-lactone biosynthesis

Kim, S.T.; Huh, W.K.; Kim, J.Y.; Hwang, S.W.; Kang, S.O. D-Arabinose dehydrogenase and biosynthesis of erythroascorbic acid in Candida albicans (1996), Biochim. Biophys. Acta, 1297, 1-8.
Organisms: Candida albicans
Protein: ATCC 10231
Natural substrates and products: D-arabinono-1,4-lactone + O2 -> ? (final step in biosynthesis of D-erythroascorbic acid)
Substrates and products: D-Arabinono-1,4-lactone + O2 -> D-erythro-ascorbate + ?; L-Galactono-1,4-lactone + O2 -> ? (87.6% of the activity relative to D-arabinono-1,4-lactone); L-Gulono-1,4-lactone + O2 -> ? (24.7% of the activity relative to D-arabinono-1,4-lactone); L-Xylono-1,4-lactone + O2 -> ? (84.6% of the activity relative to D-arabinono-1,4-lactone)
Cofactors: flavin (flavoprotein, the flavin may be covalently bound to the enzyme)
Inhibitors (-): Cd2+; D-galactono-1,4-lactone (competitive to D-arabinono-1,4-lactone); D-glucono-1,5-lactone (competitive to D-arabinono-1,4-lactone); D-gulono-1,4-lactone (competitive to D-arabinono-1,4-lactone); Hg2+; iodoacetamide; iodoacetic acid; L-arabinono-1,4-lactone (competitive to D-arabinono-1,4-lactone); Mn2+; NEM; PCMB; Zn2+
KM: 44.1 mM for D-arabinono-1,4-lactone; 53.7 mM for L-galactono-1,4-lactone
kcat: 18.3 s-1 for L-galactono-1,4-lactone; 20.9 s-1 for D-arabinono-1,4-lactone
Specific activity: 18.8 µmol/min/mg
Localisation: mitochondrion
Subunits: monomer (1 * 66700, SDS-PAGE)
Molecular weight: 66700 Da (1 * 66700, SDS-PAGE); 84400 Da (PAGE in presence of deoxycholate); 110000 Da (gel filtration)
pH optimum: 6.1
pH range: 5-8 (pH 5.0: about 20% of maximal activity, pH 8.0: about 40% of maximal activity)
Temperature optimum: 40 °C
pH stability: 7.5-10 (4°C, 48 h, stable)
Thermal stability: 50 °C (above, 1 min, complete loss of activity)
Stability: repeated freezing at -20°C and thawing results in rapid and irreversible loss of activity
Storage: 4°C, less than 50% loss of activity after 2 months

Lee, B.H.; Huh, W.K.; Kim, S.T.; Lee, J.S.; Kang, S.O. Bacterial production of D-erythroascorbic acid and L-ascorbic acid through functional expression of Saccharomyces cerevisiae D-arabinono-1,4-lactone oxidase in Escherichia coli (1999), Appl. Environ. Microbiol., 65, 4685-4687.
Organisms: Saccharomyces cerevisiae
Natural substrates and products: D-arabinono-1,4-lactone + O2 -> D-erythro-ascorbate + H2O2 (the enzyme catalyzes the final step in the biosynthesis of D-erythroascorbic acid)
Substrates and products: D-arabinono-1,4-lactone + O2 -> D-erythro-ascorbate + H2O2
Cloning: expression in Escherichia coli

Sauer, M.; Branduardi, P.; Valli, M.; Porro, D. Production of L-ascorbic acid by metabolically engineered Saccharomyces cerevisiae and Zygosaccharomyces bailii (2004), Appl. Environ. Microbiol., 70, 6086-6091.
Organisms: Saccharomyces cerevisiae
Cloning: yeasts do not possess an endogenous biochemical pathway for the synthesis of vitamin C. Overexpression of D-arabinose dehydrogenase and D-arabino-1,4-lactone oxidase enhance this ability significantly, production of vitamin C from metabiolically engineered Saccharomyces cerevisaie as well as from Zygosaccharomyces bailii

Amako, K.; Fujita, K.; Shimohata, T.A.; Hasegawa, E.; Kishimoto, R.; Goda, K. NAD(+)-specific D-arabinose dehydrogenase and its contribution to erythroascorbic acid production in Saccharomyces cerevisiae (2006), FEBS Lett., 580, 6428-6434.
Organisms: Saccharomyces cerevisiae
Substrates and products: D-arabinose + NAD+ -> erythroascorbic acid + NADH + H+
KM: 0.78 mM for D-arabinose
Names used: Ara2p; NAD+ - specific D-arabinose dehydrogenase

Maruta, T.; Ichikawa, Y.; Mieda, T.; Takeda, T.; Tamoi, M.; Yabuta, Y.; Ishikawa, T.; Shigeoka, S. The contribution of Arabidopsis homologs of L-gulono-1,4-lactone oxidase to the biosynthesis of ascorbic acid (2010), Biosci. Biotechnol. Biochem., 74, 1494-1497.
Organisms: Arabidopsis thaliana
Protein: GULLO5 (O81030), GULLO2 (Q6NQ66), GULLO3 (Q9LYD8) (GULLO5 (O81030): AtGulLO5; isozyme AtGulLO5; GULLO2 (Q6NQ66): AtGulLO2; isozyme AtGulLO2; GULLO3 (Q9LYD8): AtGulLO3; isozyme AtGulLO3)
Natural substrates and products: the enzyme catalyzes the reaction of L-gulonolactone oxidase, EC 1.1.3.8, producing L-ascorbate, but has sequence similarities to D-arabinono-1,4-lactone oxidase, EC 1.1.3.37
Expression: up-regulated (L-gulono-1,4-lactone induces the enzyme, overview)
pH optimum: 6 (assay at)
Temperature optimum: 25 °C (assay at)
Cloning: gene AtGulLO2, transgenic expression of the isozyme in Nicotiana tabacum BY-2 cells, the overexpression does not affect the cells. Expression of His-tagged isozyme in Escherichia coli strain BL21(DE3)pLysS is not successful; gene AtGulLO3, transgenic expression of the isozyme in Nicotiana tabacum BY-2 cells, the overexpression does not affect the cells. Expression of His-tagged isozyme in Escherichia coli strain BL21(DE3)pLysS is not successful; gene AtGulLO5, transgenic expression of the isozyme in Nicotiana tabacum BY-2 cells, the overexpression does not affect the cells. Expression of His-tagged isozyme in Escherichia coli strain BL21(DE3)pLysS is not successful
Names used: ALO

Biyani, N.; Madhubala, R. Leishmania donovani encodes a functional enzyme involved in vitamin C biosynthesis: arabino-1,4-lactone oxidase (2011), Mol. Biochem. Parasitol., 180, 76-85.
Organisms: Leishmania donovani, Leishmania donovani AG83
Protein: C8CCV9 [Leishmania donovani, Leishmania donovani AG83]
Natural substrates and products: D-arabinono-1,4-lactone + O2 -> dehydro-D-arabinono-1,4-lactone + H2O2 [Leishmania donovani, Leishmania donovani AG83]
Substrates and products: no activity with L-gulono-1,4-lactone [Leishmania donovani, Leishmania donovani AG83]
Cofactors: FAD (essentially required) [Leishmania donovani]
Inhibitors (-): HgCl2 (68% inhibition at 0.05 mM, complete inhibition at 1 mM) [Leishmania donovani]; N-ethylmaleimide (complete inhibition at 0.05 mM) [Leishmania donovani]; ZnCl2 (17% inhibition at 0.05 mM, 75% inhibition at 1 mM) [Leishmania donovani]
KM: Michaelis-Menten kinetics, overview [Leishmania donovani]; 0.0393 mM for D-arabinono-1,4-lactone (pH 7.5, 22°C) [Leishmania donovani]
kcat: 10.8 s-1 for D-arabinono-1,4-lactone (pH 7.5, 22°C) [Leishmania donovani]
Function: evolution (the enzyme belongs to the family of flavoprotein aldonolactone oxidase/dehydrogenases) [Leishmania donovani]; metabolism (the enzyme catalyzes the last step in the biosynthesis of L-ascorbic acid involving the conversion of an aldonolactone substrate to ascorbate (or analogues)) [Leishmania donovani]; cysteine residues are required for enzyme activity [Leishmania donovani]; physiological function (D-arabinono-1,4-lactone oxidase is required for synthesizing ascorbate in Leishmania) [Leishmania donovani]
Localisation: glycosome [Leishmania donovani]
Variants: overexpression of LdALO in Leishmannia donovani results in better ability of survival of the parasite within the host in comparison to the vector transfectants [Leishmania donovani]
Subunits: x * 57000, SDS-PAGE [Leishmania donovani]
Molecular weight: 57000 Da (x * 57000, SDS-PAGE) [Leishmania donovani]
pH optimum: 7.5 (assay at) [Leishmania donovani]
Temperature optimum: 22 °C (assay at room temperature) [Leishmania donovani]
Cloning: gene LdALO, DNA and amino acid sequence determination and analysis, phylogenetic tree, expression of maltose binding protein-tagged LdALO in Escherichia coli strain BL21 (DE3), overexpressioin Leishmania donovani [Leishmania donovani]
Purification: recombinant maltose binding protein-tagged LdALO from Escherichia coli strain BL21 (DE3) by amylose affinity chromatography, Factor Xa cleavage of maltose binding protein-tag [Leishmania donovani]
Names used: ALO [Leishmania donovani]; arabino-1,4-lactone oxidase [Leishmania donovani]; arabinonolactone oxidase [Leishmania donovani]

Manhas, R.; Anand, S.; Tripathi, P.; Madhubala, R. Deletion of vitamin C biosynthesis enzyme, arabino-1, 4-lactone oxidase in Leishmania donovani results in increased pro-inflammatory responses from host immune cells (2014), Mol. Microbiol., 91, 1227-1239.
Organisms: Leishmania donovani
Natural substrates and products: D-arabinono-1,4-lactone + O2 -> dehydro-D-arabinono-1,4-lactone + H2O2
Function: malfunction (enzyme deletion in Leishmania donovani results in increased pro-inflammatory responses from host immune cells. Enzyme null mutant parasites show growth defect and loss in virulence); metabolism (the enzyme catalyses the last step in ascorbate biosynthesis pathway)
Source tissue: promastigote
Names used: ALO; arabino-1,4-lactone oxidase

Chen, Z.; Qin, C.; Lin, L.; Zeng, X.; Zhao, Y.; He, S.; Lu, S.; Guo, Z. Overexpression of yeast arabinono-1,4-lactone oxidase gene (ALO) increases tolerance to oxidative stress and Al toxicity in transgenic tobacco plants (2015), Plant Mol. Biol. Rep., 33, 806-818.
Organisms: Saccharomyces cerevisiae
Protein: ALO1 (P54783)
Natural substrates and products: D-arabinono-1,4-lactone + O2 -> D-erythroascorbic acid + H2O2
Function: physiological function (transgenic tobacco plants have increased tolerance to methyl viologen-induced oxidative damage and improved tolerance to aluminium toxicity)
Cloning: expressed in Nicotiana tabacum cultivar. Zhongyan 90
Names used: ALO; D-arabinono-1,4-lactone oxidase (formerly named L-galactono-1,4-lactone oxidase (GLO))